Relations of Homo sapiens KLF3 in Comparative Toxicogenomics Database, through Pathway Commons
Gene-to-gene relations here were derived automatically, often by joining two papers through a shared chemical. They need not mean that one gene acts on the other.

KLF3 has its expression controlled by NOG [PMID 27188386]; PIK3CA [PMID 20453058]; PPARA [PMID 19710929].
KLF3 has its state changed by AQP7 [PMID 11972053, 32406909]; AQP9 [PMID 11972053, 19341753, 32406909]; AS3MT [PMID 28537708, 32406909]; CTSL [PMID 23968587, 32406909]; GSTO1 [PMID 16930657, 32406909]; PNP [PMID 12928150, 19248796, 32406909]; SLCO1B1 [PMID 16479312, 32406909].
KLF3 is affected by Arsenic Trioxide [PMID 20458559]; Delta(9)-tetrahydrocannabinol [PMID 29691375]; FR900359 [PMID 37730182]; Zinc deficiency [PMID 18593933]; aflatoxin B1 [PMID 27153756]; all-trans-retinoic acid [PMID 23830798]; amosite asbestos [PMID 32062310]; aristolochic acid A [PMID 33212167]; arsenite(3-) [PMID 32406909]; cadmium dichloride [PMID 26472689]; caffeine [PMID 35688186]; cyclosporin A [PMID 25562108]; dorsomorphin [PMID 27188386]; formaldehyde [PMID 20655997]; geraniol [PMID 27683099]; leflunomide [PMID 28988120]; methylmercury chloride [PMID 28001369]; paracetamol [PMID 21420995]; pirinixic acid [PMID 19710929]; quercetin [PMID 21632981]; silicon dioxide [PMID 25351596]; sodium arsenite [PMID 28589171]; sunitinib [PMID 31533062]; testosterone [PMID 33359661]; valproic acid [PMID 21427059, 23179753, 25979313, 26272509, 27188386, 28001369 and 1 more].
KLF3 is in a complex with G3BP1.